Ptgfrn, prostaglandin F2 receptor inhibitor (Macaca mulatta)
============================================================

Lipid-related gene in the LIPID MAPS Proteome Database (LMP012614). Gene ID 29602. UniProt Q62786.

Alternate names: prostaglandin F2 receptor negative regulator; prostaglandin F2-alpha receptor regulatory protein; prostaglandin F2-alpha receptor-associated protein;
Map Location: 2q34
Summary: binds prostaglandin F2 alpha and inhibits its binding to the prostaglandin F2 alpha receptor [RGD, Feb 2006]
GO process: negative regulation of translation (NAS)
GO component: Golgi apparatus (IEA); endoplasmic reticulum (IEA); integral component of membrane (IEA)
Domains: Immunoglobulin V-set domain; Immunoglobulin V-set, subgroup; Immunoglobulin subtype; Immunoglobulin-like domain; Immunoglobulin-like fold